# STT3A deficiency
KEGG variant 3703v1, Homo sapiens
Type: Loss of function
Gene: STT3A  STT3 oligosaccharyltransferase complex catalytic subunit A

Variations:
* mutations; OmimVar: 601134

Networks:
* N-Glycan biosynthesis (nt06015)

Diseases:
* Congenital disorders of glycosylation type I (H00118)

References:
* Shrimal S et al. Mutations in STT3A and STT3B cause two congenital disorders of glycosylation. Hum Mol Genet 22:4638-45 (2013) doi:10.1093/hmg/ddt312
